Caption: Synthesis of phosphonic acids from oleic acid (17) and ricinolic acid (19), and a proposed pathway for the formation of phosphonic acid (18) (only one of two regioisomers shown) and 24 (only one of eight regio- and stereoisomers shown). DEP: Diethylphosphite, DTBP: Di-tert-butyl peroxide.
Paper: Natural Product-Derived Phosphonic Acids as Corrosion Inhibitors for Iron and Steel. Erik Ruf, et al. Molecules. 2022 Mar;27(6):1778. PMC8955919, SF4
Pathway figure: Natural Product-Derived Phosphonic Acids as Corrosion Inhibitors for Iron and Steel
